MNXR183011: reaction in the MetaNetX namespace

Reaction: UDP-N-acetyl-alpha-D-galactosamine + (Gal)2(GlcA)1(Xyl)1(Ser)1 = UDP + (Gal)2(GalNAc)1(GlcA)1(Xyl)1(Ser)1
Not balanced or not checked.

The same reaction in each source database:
- ModelSEED rxn39538: UDP-N-acetyl-D-galactosamine + (Gal)2(GlcA)1(Xyl)1(Ser)1 = UDP + (Gal)2(GalNAc)1(GlcA)1(Xyl)1(Ser)1
